MNXR191718: reaction in the MetaNetX namespace

Reaction: Hydroxymethyl indol-3-yl ketone + H2O2 = O2 + (indol-3-yl)glycol
Mass and charge balanced.
Compounds:
- Hydroxymethyl indol-3-yl ketone (MNXM11881; chebi:173472), C10H9NO2, charge 0, SMILES O=C(CO)C1=CNC2=C1C=CC=C2
- H2O2 (MNXM732620; chebi:16240), H2O2, charge 0, SMILES [H]OO[H]
- O2 (MNXM735438; chebi:15379), O2, charge 0, SMILES O=O
- (indol-3-yl)glycol (MNXM8732; metacycM:INDOLE-3-GLYCOL), C10H11NO2, charge 0, SMILES OC[C@H](O)C1=CNC2=C1C=CC=C2
EC numbers: 1.1.3.M5

The same reaction in each source database:
- MetaCyc RXN-5443: (indol-3-yl)glycol + dioxygen => 2-hydroxy-1-(indol-3-yl)ethanone + hydrogen peroxide
